Candidate Homo sapiens genes, from OCR of the figure and alias matching: TIRAP, MYD88, TRAF6

Caption: Text: species; arrows: reactions. Blue: existing species and reactions in the model in ; Red: newly introduced species and reactions; Gray: neglected species and reactions.DOI: http://dx.doi.org/10.7554/eLife.08931.022
Paper: Digital signaling decouples activation probability and population heterogeneity. Ryan A Kellogg, et al. eLife. 2015;4:e08931. PMC4608393, Appendix figure 1
Pathway figure: Schematic view of the LPS-mediated NFKB pathway
